Organism: Enterobacter sp. (strain 638)

Sub-pathway: UDP from UMP (UMPK route)
Step 1 of 1: Uridylate kinase, gene pyrH (Ent638_0709), UniProt A4W6R6, EC 2.7.4.22
  UMP + ATP = UDP + ADP [RHEA:24400]
  Regulation: Allosterically activated by GTP. Inhibited by UTP.
  Location: Cytoplasm
  Evidence for the pathway: by sequence model

Sub-pathway: CTP from UDP
Step 2 of 2: CTP synthase, gene pyrG (Ent638_3234), UniProt A4WDW8, EC 6.3.4.2
  UTP + L-glutamine + ATP + H2O = CTP + L-glutamate + ADP + phosphate + 2 H(+) [RHEA:26426]
  L-glutamine + H2O = L-glutamate + NH4(+) [RHEA:15889]
  UTP + NH4(+) + ATP = CTP + ADP + phosphate + 2 H(+) [RHEA:16597]
  Regulation: Allosterically activated by GTP, when glutamine is the substrate; GTP has no effect on the reaction when ammonia is the substrate. The allosteric effector GTP functions by stabilizing the protein conformation that binds the tetrahedral intermediate(s) formed during glutamine hydrolysis. Inhibited by the product CTP, via allosteric rather than competitive inhibition.
  Evidence for the pathway: by sequence model

Pathway: CTP biosynthesis via de novo pathway (pyrimidine metabolism) in Enterobacter sp. (strain 638).
